Curated chemical-gene interactions, Comparative Toxicogenomics Database
Organism: Oncorhynchus mykiss

Interactions in context:
- CYP1A1 protein affects the oxidation of the compound (PMID 9058531)
- CYP1A3 protein affects the oxidation of the compound (PMID 9058531)

Compound: 9,10-Dimethyl-1,2-benzanthracene (MeSH D015127)
